Pathway: glycolysis
Organism: Thermoanaerobacter sp. (strain X514)

Class: Carbohydrate degradation

Sub-pathway: D-glyceraldehyde 3-phosphate and glycerone phosphate from D-glucose
Step 2 of 4: Glucose-6-phosphate isomerase, gene pgi (Teth514_1208), UniProt B0K6M6, EC 5.3.1.9
  alpha-D-glucose 6-phosphate = beta-D-fructose 6-phosphate [RHEA:11816]
  Location: Cytoplasm
  Evidence for the pathway: by sequence model
Step 3 of 4: ATP-dependent 6-phosphofructokinase, gene pfkA (Teth514_1194), UniProt B0K6L2, EC 2.7.1.11
  beta-D-fructose 6-phosphate + ATP = beta-D-fructose 1,6-bisphosphate + ADP + H(+) [RHEA:16109]
  Cofactors: Mg(2+)
  Regulation: Allosterically activated by ADP and other diphosphonucleosides, and allosterically inhibited by phosphoenolpyruvate.
  Location: Cytoplasm
  Evidence for the pathway: by sequence model

Sub-pathway: D-glyceraldehyde 3-phosphate from glycerone phosphate
Step 1 of 1: Triosephosphate isomerase, gene tpiA (Teth514_1308), UniProt B0K6X4, EC 5.3.1.1
  D-glyceraldehyde 3-phosphate = dihydroxyacetone phosphate [RHEA:18585]
  Location: Cytoplasm
  Evidence for the pathway: by sequence model

Sub-pathway: pyruvate from D-glyceraldehyde 3-phosphate
Step 3 of 5: 2,3-bisphosphoglycerate-dependent phosphoglycerate mutase, gene gpmA (Teth514_0667), UniProt B0K4E2, EC 5.4.2.11
  (2R)-2-phosphoglycerate = (2R)-3-phosphoglycerate [RHEA:15901]
  Function: Catalyzes the interconversion of 2-phosphoglycerate and 3-phosphoglycerate.
  Evidence for the pathway: by sequence model
Step 4 of 5: Enolase, gene eno (Teth514_1310), UniProt B0K6X6, EC 4.2.1.11
  (2R)-2-phosphoglycerate = phosphoenolpyruvate + H2O [RHEA:10164]
  Cofactors: Mg(2+)
  Location: Cytoplasm. Secreted. Cell surface
  Function: Catalyzes the reversible conversion of 2-phosphoglycerate (2-PG) into phosphoenolpyruvate (PEP). It is essential for the degradation of carbohydrates via glycolysis.
  Evidence for the pathway: by sequence model
